MNXR133720: penicillin amidase

Reaction: D-4-Hydroxyphenylglycine amide + H2O = D-4-hydroxyphenylglycine + NH4(+)
Not balanced or not checked.
EC numbers: 3.5.1.11 (penicillin amidase)

The same reaction in each source database:
- SABIO-RK 8145: H2O + D-4-Hydroxyphenylglycine amide = NH3 + D-4-Hydroxyphenylglycine
